Thiamine diphosphate biosynthesis in Idiomarina loihiensis (strain ATCC BAA-735 / DSM 15497 / L2-TR)

Class: Cofactor biosynthesis

Member: Phosphomethylpyrimidine synthase, gene thiC (IL0765), UniProt Q5QUD0, EC 4.1.99.17
  5-amino-1-(5-phospho-beta-D-ribosyl)imidazole + S-adenosyl-L-methionine = 4-amino-2-methyl-5-(phosphooxymethyl)pyrimidine + CO + 5'-deoxyadenosine + formate + L-methionine + 3 H(+) [RHEA:24840]
  Cofactors: [4Fe-4S] cluster
  Function: Catalyzes the synthesis of the hydroxymethylpyrimidine phosphate (HMP-P) moiety of thiamine from aminoimidazole ribotide (AIR) in a radical S-adenosyl-L-methionine (SAM)-dependent reaction.
  Evidence for the pathway: by sequence model
Member: Thiazole synthase, gene thiG (IL0769), UniProt Q5R146, EC 2.8.1.10
  [ThiS sulfur-carrier protein]-C-terminal-Gly-aminoethanethioate + 2-iminoacetate + 1-deoxy-D-xylulose 5-phosphate = [ThiS sulfur-carrier protein]-C-terminal Gly-Gly + 2-[(2R,5Z)-2-carboxy-4-methylthiazol-5(2H)-ylidene]ethyl phosphate + 2 H2O + H(+) [RHEA:26297]
  Location: Cytoplasm
  Function: Catalyzes the rearrangement of 1-deoxy-D-xylulose 5-phosphate (DXP) to produce the thiazole phosphate moiety of thiamine. Sulfur is provided by the thiocarboxylate moiety of the carrier protein ThiS. In vitro, sulfur can be provided by H(2)S.
  Evidence for the pathway: by sequence model
